GLB1 (Homo sapiens): relations recorded in KEGG
Pathway Commons derived these pairs by rule from the database's reactions. Any PMIDs belong to those reactions, and may not test the pair.

GLB1 catalyses a step that follows the step catalysed by ENTPD3; EXTL3; GBGT1; GCNT3; GCNT4; GYS2; PLOD3; PNPT1.
GLB1 catalyses a step that precedes the step catalysed by AK3; ENTPD3; ENTPD5; EXTL3; GALM [PMID 12753898]; GBGT1; GCNT3; GCNT4; PLOD3; PNPT1.